Homologous recombination
Caenorhabditis elegans pathway, WikiPathways WP741
This pathway was inferred from Homo sapiens pathway WP186(r29610)] with a 61% conversion rate.
Classified as: homologous recombination pathway of double-strand break repair

Homologous recombination, also known as general recombination, is a type of genetic recombination in which nucleotide sequences are exchanged between two similar or identical strands of DNA.

Source: Wikipedia

Interactions (the order is not curated; it follows the arrows of the diagram):
1. Strand invasion leads to Y116A8C.13 (rad-54.B)

Also drawn, without a connecting line: (POLD3, POLD4, F10C2.4 (pold-1), F12F6.7 (pold-2)); (NBN, mre-11, rad-50); atm-1; rpa-1; rad-51; BRCA2; RAD52; Y116A8C.13 (rad-54.B)

Genes and proteins (8): rad-51, rpa-1, rad-54.B, pold-1, pold-2, atm-1, mre-11, rad-50

Diagram labels: Damaged chromatid; Sister chromatid; MRN complex; Pol-delta
References:
- Bruce Alberts et al. (2002) Molecular Biology of the Cell, 4th edition http://www.ncbi.nlm.nih.gov/bookshelf/br.fcgi?book=mboc4&part=A747#A845.